MNXR201918: reaction in the MetaNetX namespace

Reaction: S-adenosyl-L-homocysteine + 3',4,7-trihydroxy-8-methoxyflavone + H(+) = S-adenosyl-L-methionine + 3',4',7,8-tetrahydroxyflavone
Mass and charge balanced.
Compounds:
- S-adenosyl-L-homocysteine (MNXM1102167; chebi:57856), C14H20N6O5S, charge 0, SMILES NC1=NC=NC2=C1N=CN2[C@@H]1O[C@H](CSCC[C@H]([NH3+])C(=O)[O-])[C@@H](O)[C@H]1O
- 3',4,7-trihydroxy-8-methoxyflavone (MNXM1377978; chebi:192826), C16H11O6, charge -1, SMILES COC1=C([O-])C=CC2=C1OC(C1=CC=C(O)C(O)=C1)=CC2=O
- H(+) (MNXM1; mnx:PROTON), H, charge 1, SMILES [H+]
- S-adenosyl-L-methionine (MNXM1363767; chebi:59789), C15H23N6O5S, charge 1, SMILES C[S+](CC[C@H]([NH3+])C(=O)[O-])C[C@H]1O[C@@H](N2C=NC3=C2N=CN=C3N)[C@H](O)[C@@H]1O
- 3',4',7,8-tetrahydroxyflavone (MNXM471307; chebi:192774), C15H9O6, charge -1, SMILES O=C1C=C(C2=CC=C(O)C(O)=C2)OC2=C1C=CC([O-])=C2O

The same reaction in each source database:
- Rhea 73503: 3',4',7,8-tetrahydroxyflavone + S-adenosyl-L-methionine = 3',4,7-trihydroxy-8-methoxyflavone + S-adenosyl-L-homocysteine + H(+)
